Pathway figure: CD69: from activation marker to metabolic gatekeeper
Paper: CD69: from activation marker to metabolic gatekeeper. Danay Cibrián, et al. Eur J Immunol. 2017 Jun;47(6):946-953. PMC6485631, F1
Candidate Homo sapiens genes, from OCR of the figure and alias matching: CD69, JAK3, JAK2, H1-7

Caption: Cartoon showing intracellular signaling associated to the expression of S1P1 on the membrane. The binding of S1P to S1P1 receptor increases mTOR/HIF-1α activation as well as increase of JAK2/pSTAT3 pathway. Both signaling routes increase TH1/TH17 effector phenotype and prevent Treg-cell differentiation. CD69 expression in activated lymphocytes prevents S1P1-induced signaling by promoting the internalization and degradation of the receptor (1) and by increasing the JAK3/pSTAT5 pathway (2), which counteract STAT3-induced expression of IL-17 and promotes Treg development. The interaction of CD69 with putative ligands, for example Gal-1 (soluble, bound to the plasma membrane of dendritic cells, either directly or through an unidentified, glycosylated, co-receptor) could potentially modulate these CD69-mediated effects.
